Glycerophospholipid metabolism in Nitrobacter hamburgensis (strain DSM 10229 / NCIMB 13809 / X14)

Class: Membrane lipid metabolism

Member: Glycerol-3-phosphate dehydrogenase [NAD(P)+], gene gpsA (Nham_0560), UniProt Q1QQP7, EC 1.1.1.94
  dihydroxyacetone phosphate + NADH + H(+) => sn-glycerol 3-phosphate + NAD(+) [RHEA:11092]
  dihydroxyacetone phosphate + NADPH + H(+) => sn-glycerol 3-phosphate + NADP(+) [RHEA:11096]
  Location: Cytoplasm
  Function: Catalyzes the reduction of the glycolytic intermediate dihydroxyacetone phosphate (DHAP) to sn-glycerol 3-phosphate (G3P), the key precursor for phospholipid synthesis.
  Evidence for the pathway: by sequence model
